3,4-Dehydrothiomorpholine-3-carboxylate (cpd02714) in ModelSEED biochemistry

formula C5H6NO2S, charge -1, mass 144.0; SMILES O=C([O-])C1=NCCSC1; InChIKey HRXJCQXGAHSUJC-UHFFFAOYSA-M

Synonyms: 5,6-dihydro-2H-1,4-thiazine-3-carboxylate

KEGG C04445; MetaCyc 34-DEHYDRO-14-THIOMORPHOLINE-3-CARBOXY; ChEBI 58517

Formed in:
- NAD + Thiomorpholine 3-carboxylate <=> NADH + 2 H+ + 3,4-Dehydrothiomorpholine-3-carboxylate (rxn03014, EC 1.5.1.25)
- NADP + Thiomorpholine 3-carboxylate <=> NADPH + 2 H+ + 3,4-Dehydrothiomorpholine-3-carboxylate (rxn03015, EC 1.5.1.25)
- Thiomorpholine 3-carboxylate + NAD-P-OR-NOP <=> 2 H+ + 3,4-Dehydrothiomorpholine-3-carboxylate + NADH-P-OR-NOP (rxn17244, EC 1.5.1.25)
- NADP + (3R)-1,4-thiomorpholine-3-carboxylate <=> NADPH + 2 H+ + 3,4-Dehydrothiomorpholine-3-carboxylate (rxn48759)
- NAD + (3R)-1,4-thiomorpholine-3-carboxylate <=> NADH + 2 H+ + 3,4-Dehydrothiomorpholine-3-carboxylate (rxn48760)